# (2S)-3-sulfopropanediol sulfolyase
EC 4.4.1.41
Class: Lyases > Carbon-sulfur lyases > Carbon-sulfur lyases (only sub-subclass identified to date)
Systematic name: (2S)-2,3-dihydroxypropane-1-sulfonate sulfite-lyase
Also called: DHPS sulfolyase; hpsG (gene name)

Reaction:
* (2S)-2,3-dihydroxypropane-1-sulfonate = hydroxyacetone + sulfite

Reactions in KEGG:
* (2S)-2,3-Dihydroxypropane-1-sulfonate <=> Hydroxyacetone + Sulfite (R12764)

Substrates:
* (2S)-2,3-dihydroxypropane-1-sulfonate

Products:
* hydroxyacetone; sulfite

Comment:
* The enzyme, characterized from the human gut bacterium Bilophila wadsworthia, contains a glycyl radical that is generated by a dedicated activating enzyme via chemistry involving S-adenosyl-L-methionine (AdoMet) and a [4Fe-4S] cluster.

Orthologs:
* (2S)-3-sulfopropanediol sulfolyase (hpsG, K25264)

History:
* EC 4.4.1.41 created 2021

References:
* Liu J et al. Two radical-dependent mechanisms for anaerobic degradation of the globally abundant organosulfur compound dihydroxypropanesulfonate. Proc Natl Acad Sci U S A 117:15599-15608 (2020) PMID:32571930
